Compound: Lonchocarpol A
KEGG compound C09724
Also called: Senegalensin; 6,8-Diprenylnaringenin

[Properties]
  Formula: C25H28O5
  Exact mass: 408.1937
  Mol weight: 408.49

[Classification]
  Lipids > PK  Polyketides > PK12 Flavonoids > PK1214 Flavanones
  Phytochemical compounds > Flavonoids > Flavonoids > Flavanones

[Cross-references]
  CAS: 68236-11-3
  PubChem: 11912
  ChEBI: 2156
  LIPIDMAPS: LMPK12140276
  KNApSAcK: C00000954
  J-GLOBAL: J607.242I
